Pathway: nitric oxide reduction
Organism: Shigella sonnei (strain Ss046)

Class: Nitrogen metabolism

Member: Anaerobic nitric oxide reductase transcription regulator NorR, gene norR (SSON_2853), UniProt Q3YYF5
  Function: Required for the expression of anaerobic nitric oxide (NO) reductase, acts as a transcriptional activator for at least the norVW operon. Activation also requires sigma-54.
  Evidence for the pathway: by sequence model
Member: Anaerobic nitric oxide reductase flavorubredoxin, gene norV (SSON_2854), UniProt Q3YYF4
  Cofactors: Fe cation, FMN
  Location: Cytoplasm
  Function: Anaerobic nitric oxide reductase; uses NADH to detoxify nitric oxide (NO), protecting several 4Fe-4S NO-sensitive enzymes. Has at least 2 reductase partners, only one of which (NorW, flavorubredoxin reductase) has been identified. NO probably binds to the di-iron center; electrons enter from the NorW at rubredoxin and are transferred sequentially to the FMN center and the di-iron center. Also able to function as an aerobic oxygen reductase.
  Evidence for the pathway: by sequence model
Member: Nitric oxide reductase FlRd-NAD(+) reductase, gene norW (SSON_2855), UniProt Q3YYF3, EC 1.18.1.-
  2 reduced [nitric oxide reductase rubredoxin domain] + NAD(+) + H(+) = 2 oxidized [nitric oxide reductase rubredoxin domain] + NADH [RHEA:42960]
  Cofactors: FAD
  Location: Cytoplasm
  Evidence for the pathway: by sequence model
